# S-adenosyl-L-methionine:gamma-tocotrienol 5-O-methyltransferase
KEGG reaction R10491

Equation:
S-Adenosyl-L-methionine + gamma-Tocotrienol <=> S-Adenosyl-L-homocysteine + alpha-Tocotrienol

Compounds:
- S-Adenosyl-L-methionine (C00019, C15H22N6O5S)
- S-Adenosyl-L-homocysteine (C00021, C14H20N6O5S)
- alpha-Tocotrienol (C14153, C29H44O2)
- gamma-Tocotrienol (C14155, C28H42O2)

Substrate-product pairs:
- S-Adenosyl-L-methionine / S-Adenosyl-L-homocysteine (RC00003)
- alpha-Tocotrienol / gamma-Tocotrienol (RC01662)

Pathways:
- Ubiquinone and other terpenoid-quinone biosynthesis (map00130)
- Metabolic pathways (map01100)
- Biosynthesis of secondary metabolites (map01110)

Modules:
- Tocopherol/tocotorienol biosynthesis, homogentisate + phytyl/geranylgeranyl-PP => tocopherol/tocotorienol (M00112)

Enzymes:
- tocopherol C-methyltransferase (EC 2.1.1.95)

Orthologs:
- tocopherol O-methyltransferase (K05928): Arabidopsis G-TMT
